# The Pore-forming Stonustoxin (Stonustoxin) Family (TC 1.C.125)

Transporter Classification Database family. Class 1: Channels/Pores; subclass 1.C: Pore-Forming Toxins (Proteins and Peptides). 4 transport systems.

1.C.125.1.1  Two component stonustoxin with alpha and beta subunits, of 703 aas (α-toxin) and 700 aas (β-toxin). See family descriiption for description and references. The two subunits are 47% identical.
Example: Stonustoxin of Synanceia horrida (Estuarine stonefish) (Scorpaena horrida)
Proteins: Q98989 - Stonustoxin subunit alpha - Synanceia horrida (Estuarine stonefish) (Scorpaena horrida) - 2 TMS; Q91453 - Stonustoxin subunit beta - Synanceia horrida (Estuarine stonefish) (Scorpaena horrida)
Structures: 4WVM

1.C.125.1.2  Cytotoxin with two subunits, α (703 aas) and β (698 aas) (Borges et al. 2018).
Example: Cytotoxin of Scorpaenopsis oxycephala
Proteins: AIC84039 - AIC84039.1 Tx beta-subunit - Scorpaenopsis oxycephala; AIC84047 - AIC84047.1 Tx alpha-subunit - Scorpaenopsis oxycephala

1.C.125.1.3  Cytotoxin with three subunits, α (586 aas), β (585 aas) and γ (583 aas).
Example: Cytotoxin of Dendrochirus xebra
Proteins: AIC84042 - AIC84042.1 Tx alpha-subunit, partial - Dendrochirus zebra; AIC84043 - AIC84043.1 Tx beta-subunit, partial - Dendrochirus zebra; AIC84044 - AIC84044.1 Tx gamma-subunit, partial - Dendrochirus zebra

1.C.125.1.4  Patoxin with two subunits, α of 699 aas and β of 698 aas (Borges et al. 2018).
Example: Patoxin of Pterois antennata
Proteins: BAK18812.1 - patoxin-a subunit - Pterois antennata; BAK18813.1 - patoxin-b subunit - Pterois antennata